Curated chemical-gene interactions, Comparative Toxicogenomics Database
Organism: Gallus gallus

Interactions in context:
- 17 alpha-Hydroxyprogesterone Caproate inhibits the reaction [[the compound co-treated with Norgestrel] binds to and results in increased activity of AR protein] (PMID 33049310)
- 17-alpha-Hydroxyprogesterone inhibits the reaction [[the compound co-treated with Norgestrel] binds to and results in increased activity of AR protein] (PMID 33049310)
- 1-hydroxypyrene inhibits the reaction [[the compound co-treated with Norgestrel] binds to and results in increased activity of AR protein] (PMID 33049310)
- 2,2-bis(4-hydroxyphenyl)-1,1,1-trichloroethane inhibits the reaction [[the compound co-treated with Norgestrel] binds to and results in increased activity of AR protein] (PMID 33049310)
- 2,2'-bisphenol F inhibits the reaction [[the compound co-treated with Norgestrel] binds to and results in increased activity of AR protein] (PMID 33049310)
- 2,4,5-trichlorophenol inhibits the reaction [[the compound co-treated with Norgestrel] binds to and results in increased activity of AR protein] (PMID 33049310)
- 2,4,6-triiodophenol inhibits the reaction [[the compound co-treated with Norgestrel] binds to and results in increased activity of AR protein] (PMID 33049310)
- 2-chloro-4-phenylphenol inhibits the reaction [[the compound co-treated with Norgestrel] binds to and results in increased activity of AR protein] (PMID 33049310)
- 2-tolidine inhibits the reaction [[the compound co-treated with Norgestrel] binds to and results in increased activity of AR protein] (PMID 33049310)
- 3-iodo-2-propynylbutylcarbamate inhibits the reaction [[the compound co-treated with Norgestrel] binds to and results in increased activity of AR protein] (PMID 33049310)
- 3-phenoxybenzylalcohol inhibits the reaction [[the compound co-treated with Norgestrel] binds to and results in increased activity of AR protein] (PMID 33049310)
- 4,4'-dichlorodiphenyl sulfone inhibits the reaction [[the compound co-treated with Norgestrel] binds to and results in increased activity of AR protein] (PMID 33049310)
- 4-cumylphenol inhibits the reaction [[the compound co-treated with Norgestrel] binds to and results in increased activity of AR protein] (PMID 33049310)
- 4-phenylphenol inhibits the reaction [[the compound co-treated with Norgestrel] binds to and results in increased activity of AR protein] (PMID 33049310)
- 4-tert-octylphenol inhibits the reaction [[the compound co-treated with Norgestrel] binds to and results in increased activity of AR protein] (PMID 33049310)
- the compound binds to and results in increased activity of AR protein (PMID 33049310)
- [the compound co-treated with Norgestrel] binds to and results in increased activity of AR protein (PMID 33049310)
- 7-dimethylamino-4-methylcoumarin inhibits the reaction [[the compound co-treated with Norgestrel] binds to and results in increased activity of AR protein] (PMID 33049310)
- 9-phenanthrol inhibits the reaction [[the compound co-treated with Norgestrel] binds to and results in increased activity of AR protein] (PMID 33049310)
- acetochlor inhibits the reaction [[the compound co-treated with Norgestrel] binds to and results in increased activity of AR protein] (PMID 33049310)
- acetyl methyl tetramethyl tetralin inhibits the reaction [[the compound co-treated with Norgestrel] binds to and results in increased activity of AR protein] (PMID 33049310)
- afimoxifene inhibits the reaction [[the compound co-treated with Norgestrel] binds to and results in increased activity of AR protein] (PMID 33049310)
- alpha-isomethylionone inhibits the reaction [[the compound co-treated with Norgestrel] binds to and results in increased activity of AR protein] (PMID 33049310)
- Apigenin inhibits the reaction [[the compound co-treated with Norgestrel] binds to and results in increased activity of AR protein] (PMID 33049310)
- atraric acid inhibits the reaction [[the compound co-treated with Norgestrel] binds to and results in increased activity of AR protein] (PMID 33049310)
- Azinphosmethyl inhibits the reaction [[the compound co-treated with Norgestrel] binds to and results in increased activity of AR protein] (PMID 33049310)
- bicalutamide inhibits the reaction [[the compound co-treated with Norgestrel] binds to and results in increased activity of AR protein] (PMID 33049310)
- bisphenol A inhibits the reaction [[the compound co-treated with Norgestrel] binds to and results in increased activity of AR protein] (PMID 33049310)
- bromuconazole inhibits the reaction [[the compound co-treated with Norgestrel] binds to and results in increased activity of AR protein] (PMID 33049310)
- butylphen inhibits the reaction [[the compound co-treated with Norgestrel] binds to and results in increased activity of AR protein] (PMID 33049310)
- chlorobenzilate inhibits the reaction [[the compound co-treated with Norgestrel] binds to and results in increased activity of AR protein] (PMID 33049310)
- chloroxylenol inhibits the reaction [[the compound co-treated with Norgestrel] binds to and results in increased activity of AR protein] (PMID 33049310)
- Clomiphene inhibits the reaction [[the compound co-treated with Norgestrel] binds to and results in increased activity of AR protein] (PMID 33049310)
- clorophene inhibits the reaction [[the compound co-treated with Norgestrel] binds to and results in increased activity of AR protein] (PMID 33049310)
- Coumaphos inhibits the reaction [[the compound co-treated with Norgestrel] binds to and results in increased activity of AR protein] (PMID 33049310)
- Cyproterone Acetate inhibits the reaction [[the compound co-treated with Norgestrel] binds to and results in increased activity of AR protein] (PMID 33049310)
- d,d-T80-prallethrin inhibits the reaction [[the compound co-treated with Norgestrel] binds to and results in increased activity of AR protein] (PMID 33049310)
- DDT inhibits the reaction [[the compound co-treated with Norgestrel] binds to and results in increased activity of AR protein] (PMID 33049310)
- Dehydroepiandrosterone inhibits the reaction [[the compound co-treated with Norgestrel] binds to and results in increased activity of AR protein] (PMID 33049310)
- devrinol inhibits the reaction [[the compound co-treated with Norgestrel] binds to and results in increased activity of AR protein] (PMID 33049310)
- diallyl phthalate inhibits the reaction [[the compound co-treated with Norgestrel] binds to and results in increased activity of AR protein] (PMID 33049310)
- Dichlorodiphenyldichloroethane inhibits the reaction [[the compound co-treated with Norgestrel] binds to and results in increased activity of AR protein] (PMID 33049310)
- Dichlorodiphenyl Dichloroethylene inhibits the reaction [[the compound co-treated with Norgestrel] binds to and results in increased activity of AR protein] (PMID 33049310)
- dicloran inhibits the reaction [[the compound co-treated with Norgestrel] binds to and results in increased activity of AR protein] (PMID 33049310)
- Diethylstilbestrol inhibits the reaction [[the compound co-treated with Norgestrel] binds to and results in increased activity of AR protein] (PMID 33049310)
- dimethomorph inhibits the reaction [[the compound co-treated with Norgestrel] binds to and results in increased activity of AR protein] (PMID 33049310)
- diniconazole inhibits the reaction [[the compound co-treated with Norgestrel] binds to and results in increased activity of AR protein] (PMID 33049310)
- Disulfiram inhibits the reaction [[the compound co-treated with Norgestrel] binds to and results in increased activity of AR protein] (PMID 33049310)
- dithiopyr inhibits the reaction [[the compound co-treated with Norgestrel] binds to and results in increased activity of AR protein] (PMID 33049310)
- Diuron inhibits the reaction [[the compound co-treated with Norgestrel] binds to and results in increased activity of AR protein] (PMID 33049310)
- enilconazole inhibits the reaction [[the compound co-treated with Norgestrel] binds to and results in increased activity of AR protein] (PMID 33049310)
- Equilin inhibits the reaction [[the compound co-treated with Norgestrel] binds to and results in increased activity of AR protein] (PMID 33049310)
- Estrone inhibits the reaction [[the compound co-treated with Norgestrel] binds to and results in increased activity of AR protein] (PMID 33049310)
- ethafluralin inhibits the reaction [[the compound co-treated with Norgestrel] binds to and results in increased activity of AR protein] (PMID 33049310)
- Ethinyl Estradiol inhibits the reaction [[the compound co-treated with Norgestrel] binds to and results in increased activity of AR protein] (PMID 33049310)
- fenarimol inhibits the reaction [[the compound co-treated with Norgestrel] binds to and results in increased activity of AR protein] (PMID 33049310)
- Fenitrothion inhibits the reaction [[the compound co-treated with Norgestrel] binds to and results in increased activity of AR protein] (PMID 33049310)
- Fenthion inhibits the reaction [[the compound co-treated with Norgestrel] binds to and results in increased activity of AR protein] (PMID 33049310)
- Finasteride inhibits the reaction [[the compound co-treated with Norgestrel] binds to and results in increased activity of AR protein] (PMID 33049310)
- fludioxonil inhibits the reaction [[the compound co-treated with Norgestrel] binds to and results in increased activity of AR protein] (PMID 33049310)
- fluoranthene inhibits the reaction [[the compound co-treated with Norgestrel] binds to and results in increased activity of AR protein] (PMID 33049310)
- Flutamide inhibits the reaction [[the compound co-treated with Norgestrel] binds to and results in increased activity of AR protein] (PMID 33049310)
- Genistein inhibits the reaction [[the compound co-treated with Norgestrel] binds to and results in increased activity of AR protein] (PMID 33049310)
- hydroxyflutamide inhibits the reaction [[the compound co-treated with Norgestrel] binds to and results in increased activity of AR protein] (PMID 33049310)
- Levonorgestrel inhibits the reaction [[the compound co-treated with Norgestrel] binds to and results in increased activity of AR protein] (PMID 33049310)
- Linuron inhibits the reaction [[the compound co-treated with Norgestrel] binds to and results in increased activity of AR protein] (PMID 33049310)
- Melengestrol Acetate inhibits the reaction [[the compound co-treated with Norgestrel] binds to and results in increased activity of AR protein] (PMID 33049310)
- Mestranol inhibits the reaction [[the compound co-treated with Norgestrel] binds to and results in increased activity of AR protein] (PMID 33049310)
- metconazole inhibits the reaction [[the compound co-treated with Norgestrel] binds to and results in increased activity of AR protein] (PMID 33049310)
- Methoxychlor inhibits the reaction [[the compound co-treated with Norgestrel] binds to and results in increased activity of AR protein] (PMID 33049310)
- Methyl Parathion inhibits the reaction [[the compound co-treated with Norgestrel] binds to and results in increased activity of AR protein] (PMID 33049310)
- Mitotane inhibits the reaction [[the compound co-treated with Norgestrel] binds to and results in increased activity of AR protein] (PMID 33049310)
- nilutamide inhibits the reaction [[the compound co-treated with Norgestrel] binds to and results in increased activity of AR protein] (PMID 33049310)
- nitrofen inhibits the reaction [[the compound co-treated with Norgestrel] binds to and results in increased activity of AR protein] (PMID 33049310)
- nonylphenol inhibits the reaction [[the compound co-treated with Norgestrel] binds to and results in increased activity of AR protein] (PMID 33049310)
- Norgestrel inhibits the reaction [[the compound co-treated with Norgestrel] binds to and results in increased activity of AR protein] (PMID 33049310)
- o,p'-DDT inhibits the reaction [[the compound co-treated with Norgestrel] binds to and results in increased activity of AR protein] (PMID 33049310)
- oxybenzone inhibits the reaction [[the compound co-treated with Norgestrel] binds to and results in increased activity of AR protein] (PMID 33049310)
- pendimethalin inhibits the reaction [[the compound co-treated with Norgestrel] binds to and results in increased activity of AR protein] (PMID 33049310)
- phenanthrene inhibits the reaction [[the compound co-treated with Norgestrel] binds to and results in increased activity of AR protein] (PMID 33049310)
- phenothiazine inhibits the reaction [[the compound co-treated with Norgestrel] binds to and results in increased activity of AR protein] (PMID 33049310)
- phosalone inhibits the reaction [[the compound co-treated with Norgestrel] binds to and results in increased activity of AR protein] (PMID 33049310)
- procymidone inhibits the reaction [[the compound co-treated with Norgestrel] binds to and results in increased activity of AR protein] (PMID 33049310)
- Propanil inhibits the reaction [[the compound co-treated with Norgestrel] binds to and results in increased activity of AR protein] (PMID 33049310)
- pyrene inhibits the reaction [[the compound co-treated with Norgestrel] binds to and results in increased activity of AR protein] (PMID 33049310)
- Rosiglitazone inhibits the reaction [[the compound co-treated with Norgestrel] binds to and results in increased activity of AR protein] (PMID 33049310)
- S-methyl benzo(1,2,3)thiadiazole-7-carbothioate inhibits the reaction [[the compound co-treated with Norgestrel] binds to and results in increased activity of AR protein] (PMID 33049310)
- Spironolactone inhibits the reaction [[the compound co-treated with Norgestrel] binds to and results in increased activity of AR protein] (PMID 33049310)
- tebuconazole inhibits the reaction [[the compound co-treated with Norgestrel] binds to and results in increased activity of AR protein] (PMID 33049310)
- Tetrachlorvinphos inhibits the reaction [[the compound co-treated with Norgestrel] binds to and results in increased activity of AR protein] (PMID 33049310)
- Triclosan inhibits the reaction [[the compound co-treated with Norgestrel] binds to and results in increased activity of AR protein] (PMID 33049310)
- triflumizol inhibits the reaction [[the compound co-treated with Norgestrel] binds to and results in increased activity of AR protein] (PMID 33049310)
- Triiodothyronine inhibits the reaction [[the compound co-treated with Norgestrel] binds to and results in increased activity of AR protein] (PMID 33049310)
- triphenyltin chloride inhibits the reaction [[the compound co-treated with Norgestrel] binds to and results in increased activity of AR protein] (PMID 33049310)
- triticonazole inhibits the reaction [[the compound co-treated with Norgestrel] binds to and results in increased activity of AR protein] (PMID 33049310)
- Troglitazone inhibits the reaction [[the compound co-treated with Norgestrel] binds to and results in increased activity of AR protein] (PMID 33049310)
- vinclozolin inhibits the reaction [[the compound co-treated with Norgestrel] binds to and results in increased activity of AR protein] (PMID 33049310)
- Zearalenone inhibits the reaction [[the compound co-treated with Norgestrel] binds to and results in increased activity of AR protein] (PMID 33049310)

Compound: 6-fluorotestosterone (MeSH C017321)
